Ion transport by P-type ATPases

Organism: Homo sapiens
Source: Reactome R-HSA-936837; GO: monoatomic ion transmembrane transport (GO:0034220)

The P-type ATPases (E1-E2 ATPases) are a large group of evolutionarily related ion pumps that are found in bacteria, archaea and eukaryotes. They are referred to as P-type ATPases because they catalyze auto-phosphorylation of a key conserved aspartate residue within the pump. They all appear to interconvert between at least two different conformations, E1 and E2. Most members of this transporter family pump a large variety of cations (Kuhlbrandt W, 2004).
References, PMID: 15071553

Part of: Ion channel transport

Steps (the source gives no order; links and order are inferred where one step's product is used by another):

Reaction 1: P-type ATPase type IV subfamily transporters may mediate phospholipid transfer
APLs [external side of plasma membrane] + H2O [cytosol] + ATP [cytosol] → ADP [cytosol] + Pi [cytosol] + APLs [cytoplasmic side of plasma membrane]
Enzyme or catalyst: P-type ATPases type IV [plasma membrane], ATPase-coupled intramembrane lipid carrier activity (EC 7.6.2.1)
The plasma membrane contains a broad range of lipids making up the bilayer. Aminophospholipids such as phosphatidylserine (PS) and phosphatidylethanolamine (PE) are distributed in this bilayer and their arrangement is mediated by the P-type ATPases type IV family (Paulusma and Oude Elferink, 2005).
Where:
  APLs = any of PE, PS
  PE = phosphatidylethanolamine zwitterion
  PS = 3-sn-phosphatidyl-L-serine
  P-type ATPases type IV = any of ATP8A1, ATP8B1, ATP8B2, ATP11B, ATP11C, ATP10A, ATP10D, ATP11A, ATP9A, ATP9B, ATP8B3, ATP8B4, ATP10B, ATP8A2
References, PMID: 15919184
Next: step 2

Reaction 2: P-type ATPases type IV transport internal-facing APLs to external side of the plasma membrane
APLs [cytoplasmic side of plasma membrane] + H2O [cytosol] + ATP [cytosol] → APLs [external side of plasma membrane] + ADP [cytosol] + Pi [cytosol]
Enzyme or catalyst: P-type ATPases type IV [plasma membrane], ATPase-coupled intramembrane lipid carrier activity (EC 7.6.2.1)
The plasma membrane contains a broad range of lipids making up the bilayer. Aminophospholipids (APLs) such as phosphatidylserine (PS) and phosphatidylethanolamine (PE) are distributed in this bilayer and their arrangement is mediated by the P-type ATPases type IV family (Paulusma and Oude Elferink, 2005).
References, PMID: 15919184
Next: step 1

Reaction 3: ATP1A:ATP1B:FXYD binds cardiac glycosides
cardiac glycosides [extracellular region] + ATP1A:ATP1B:FXYD [plasma membrane] → ATP1A:ATP1B:FXYD:cardiac glycosides [plasma membrane]
Cardiac glycosides are a class of organic compounds that increase the output force of the heart and increase its rate of contractions by inhibition of the cellular sodium-potassium ATPase pump (ATP1A1). Their beneficial medical uses are as treatments for congestive heart failure and cardiac arrhythmias. Cardiac glycosides are primarily derived from foxglove plants or from the venom of the cane toad Bufo marinus. Their toxicity prevents them from being widely used. Changes to heart inotropic and chronotropic activity results in multiple kinds of dysrhythmia and potentially fatal ventricular tachycardia. Different cardiac glycosides show different specificities towards sodium-potassium ATPase pump alpha isoforms (Hauck et al. 2009, Katz et al. 2010, Cherniavsky et al. 2015).
HIV-1 Tat is essential for HIV-1 replication. Tat must escape from the cell in order for it to activate the HIV-1 LTR promoter and facilitate HIV-1 viral replication. Tat utilises the cellular ATP1A1 pump for secretion out of cells. The cardiac glycosides ouabain, digoxin, digitoxin, acetyldigitoxin and deslanoside can all inhibit ATP1A1 (Smith 1984), impairing extracellular Tat release and blocking HIV-1 replication (Agostini et al. 2017).
Where:
  cardiac glycosides = any of ouabain, digoxin, digitoxin, acetyldigitoxin, deslanoside
  ouabain = ouabain [Guide to Pharmacology:4826]
  digoxin = digoxin [Guide to Pharmacology:4726]
  digitoxin = digitoxin [Guide to Pharmacology:6782]
  acetyldigitoxin = acetyldigitoxin [Guide to Pharmacology:6794]
  deslanoside = deslanoside [Guide to Pharmacology:6806]
  ATP1A:ATP1B:FXYD = complex of ATP1A, ATP1B, FXYDs
  ATP1A = any of ATP1A1, ATP1A2, ATP1A3, ATP1A4
  ATP1B = any of ATP1B1, ATP1B2, ATP1B3
  FXYDs = any of FXYD1, FXYD2, FXYD3, FXYD4, FXYD6, FXYD7
  ATP1A:ATP1B:FXYD:cardiac glycosides = complex of cardiac glycosides, ATP1A:ATP1B:FXYD
References, PMID: 19751721, 25994790, 20388710, 28645727, 6328127
Next: step 4

Reaction 4: ATP1A:ATP1B:FXYD exchanges 3Na+ for 2K+
2 K+ [extracellular region] + 3 Na+ [cytosol] + H2O [cytosol] + ATP [cytosol] → 3 Na+ [extracellular region] + ADP [cytosol] + Pi [cytosol] + 2 K+ [cytosol]
Enzyme or catalyst: ATP1A:ATP1B:FXYD [plasma membrane], P-type sodium:potassium-exchanging transporter activity (EC 7.2.2.13)
Negative regulators: ATP1A:ATP1B:FXYD:cardiac glycosides [plasma membrane]
The sodium/potassium-transporting ATPase (ATP1A:ATP1B:FXYD) is composed of three subunits - alpha (catalytic part), beta and gamma. The trimer catalyzes the hydrolysis of ATP coupled with the exchange of sodium and potassium ions across the plasma membrane, creating the electrochemical gradient which provides energy for the active transport of various nutrients.
Four human genes encode the catalytic alpha subunits, ATP1A1-4 (Kawakami et al, 1986; Shull et al, 1989; Ovchinnikov et al, 1988; Keryanov and Gardner, 2002). Defects in ATP1A2 cause alternating hemiplegia of childhood (AHC) (Swoboda et al, 2004). Another defect in ATP1A2 causes familial hemiplegic migraine type 2 (FHM2) (Vanmolkot et al, 2003). Defects in ATP1A3 are the cause of dystonia type 12 (DYT12) (de Carvalho Aguiar et al, 2004).
Three human genes encode the non-catalytic beta subunits, ATP1B1-3. The beta subunits are thought to mediate the number of sodium pumps transported to the plasma membrane (Lane et al, 1989; Ruiz et al, 1996; Malik et al, 1996). FXYD proteins belong to a family of small membrane proteins that are auxiliary gamma subunits of Na-K-ATPase. At least six members of this family, FYD1-4, 6 and 7, have been shown to regulate Na-K-ATPase activity (Geering 2006, Choudhury et al. 2007). Defects in FXYD2 are the cause of hypomagnesemia type 2 (HOMG2) (Meij et al, 2000). ATP1A1-4 and ATP1B1-4 play a minor role during phase 2, since they begin to restore ion concentrations. The high concentration of intracellular calcium starts contraction of those cells, which is sustained in the plateau phase.
References, PMID: 17357072, 12953268, 8798450, 2430951, 2559024, 2477373, 11062458, 15174025, 12119109, 2838329, 8918259, 16403837, 15260953

Reaction 5: ATP4A:ATP4B exchanges K+ for H+
K+ [extracellular region] + H2O [cytosol] + ATP [cytosol] + H+ [cytosol] → ADP [cytosol] + Pi [cytosol] + H+ [extracellular region] + K+ [cytosol]
Enzyme or catalyst: ATP4A:ATP4B [plasma membrane], P-type potassium:proton transporter activity (active unit: ATP4A) (EC 7.2.2.19)
The potassium-transporting ATPase heterodimer comprising a catalytic alpha and stabilising beta chain (ATP4A:ATP4B), catalyzes the hydrolysis of ATP coupled with the exchange of H+ and K+ ions across the plasma membrane. The human gene ATP4A encodes the catalytic alpha subunit (Maeda et al. 1990). One human gene encodes the beta subunit, ATP4B (Ma et al. 1991). ATP4A is responsible for acid production in the stomach.
Where:
  ATP4A:ATP4B = complex of ATP4A, ATP4B
References, PMID: 2160952, 1656976

Reaction 6: ATP2C1/2:Mg2+ transport cytosolic Ca2+ to Golgi lumen
Ca2+ [cytosol] + H2O [cytosol] + ATP [cytosol] → ADP [cytosol] + Pi [cytosol] + Ca2+ [Golgi lumen]
Enzyme or catalyst: ATP2C1/2:Mg2+ [Golgi membrane], P-type calcium transporter activity (EC 7.2.2.10)
Accumulation of calcium into the Golgi apparatus is mediated by sarco(endo)plasmic reticulum calcium-ATPases (SERCAs) and by secretory pathway calcium-ATPases (SPCAs). There are two human genes which encode SPCAs; ATP2C1 and ATP2C2 which encode magnesium-dependent calcium-transporting ATPase type 2C members 1 and 2 (ATP2C1 and 2) respectively (Sudbrak et al, 2000; Vanoevelen et al, 2005). Defects in ATP2C1 are the cause of Hailey-Hailey disease (HHD), an autosomal dominant disease characterized by persistent blisters and erosions of the skin (Hu et al, 2000).
Where:
  ATP2C1/2:Mg2+ = complex of Mg2+, ATP2C1/2
  ATP2C1/2 = any of ATP2C1, ATP2C2
References, PMID: 15831496, 10767338, 10615129

Reaction 7: ATP7B transports cytosolic Cu1+ to Golgi lumen
H2O [cytosol] + Cu1+ [cytosol] + ATP [cytosol] → ADP [cytosol] + Cu1+ [Golgi lumen] + Pi [cytosol] + H+ [cytosol]
Enzyme or catalyst: ATP7B [Golgi membrane], P-type monovalent copper transporter activity (EC 7.2.2.8)
The human gene ATP7B encodes the copper-transporting ATPase 2 (ATP7B, ATPase2, Wilson's protein) which is expressed mainly in the liver, brain and kidneys (Bull et al, 1993). ATP7B resides on the trans-Golgi membrane where it it thought to sequester copper from the cytosol into the golgi (Yang et al, 1997). Defects in ATP7B are the cause of Wilson disease (WD), an autosomal recessive disorder of copper metabolism characterized by the toxic accumulation of copper in a number of organs, particularly the liver and brain (Thomas et al, 1995). Copper is transported as monovalent ion (reviewed by Lane et al., 2025).
Where:
  Cu1+ = copper(1+)
References, PMID: 40414313, 8298639, 7626145, 9307043

Reaction 8: ATP12A:ATP4B exchanges K+ for H+
K+ [extracellular region] + H2O [cytosol] + ATP [cytosol] + H+ [cytosol] → ADP [cytosol] + Pi [cytosol] + H+ [extracellular region] + K+ [cytosol]
Enzyme or catalyst: ATP12A:ATP4B [plasma membrane], P-type potassium:proton transporter activity (EC 7.2.2.19)
The potassium-transporting ATPase heterodimer comprising of catalytic alpha and stabilising beta chains (ATP12A:ATP4B), catalyzes the hydrolysis of ATP coupled with the exchange of H+ and K+ ions across the plasma membrane. The human gene ATP12A encodes the catalytic alpha subunit (Grishin et al. 1994). One human gene encodes the beta subunit, ATP4B (Ma et al. 1991). ATP12A is responsible for potassium absorption in various tissues.
Where:
  ATP12A:ATP4B = complex of ATP12A, ATP4B
References, PMID: 1656976, 8045293

Reaction 9: PMCA extrusion of Ca2+
Ca2+ [cytosol] → Ca2+ [extracellular region]
Enzyme or catalyst: PMCAs [plasma membrane], P-type calcium transporter activity (EC 7.2.2.10)
The plasma membrane Ca-ATPases 1-4 (ATP2B1-4, PMCAs) are P-type Ca2+-ATPases regulated by calmodulin. The PMCA also counter-transports a proton. PMCA is important for Ca2+ homeostasis and function.
Where:
  PMCAs = any of ATP2B1, ATP2B2, ATP2B3, ATP2B4
References, PMID: 6218823, 15709690, 2844759, 5961668

Reaction 10: Sequestration of Ca2+ to dense tubular network lumen
2 Ca2+ [cytosol] + 2 H+ [platelet dense tubular network lumen] → 2 Ca2+ [platelet dense tubular network lumen] + 2 H+ [cytosol]
Enzyme or catalyst: SERCAs [platelet dense tubular network membrane], P-type calcium transporter activity (EC 7.2.2.10)
Intracellular pools of Ca2+ serve as the source for inositol 1,4,5-trisphosphate (IP3) -induced alterations in cytoplasmic free Ca2+. In most human cells Ca2+ is stored in the lumen of the sarco/endoplastic reticulum by ATPases known as SERCAs (ATP2As). In platelets, ATP2As transport Ca2+ into the platelet dense tubular network. ATP2As are P-type ATPases, similar to the plasma membrane Na+ and Ca+-ATPases. Humans have three genes for SERCA pumps; ATP2A1-3. Studies on ATP2A1 suggest that it binds two Ca2+ ions from the cytoplasm and is subsequently phosphorylated at Asp351 before translocating Ca2+ into the SR lumen. There is a counter transport of two or possibly three protons ensuring partial charge balancing. Sarcolipin (SLN) can reversibly inhibit the activity of ATP2A1 by decreasing the apparent affinity of the ATPase for Ca2+ (Gorski et al. 2013) whereas activated Ca2+/CaM-dependent protein kinase II (CAMK2) and sorcin (SRI) can both stimulate ATP2A1-3 activity (Toyofuku et al. 1994, Matsumoto et al. 2005).
Where:
  SERCAs = any of ATP2A1, ATP2A2, ATP2A3
References, PMID: 2953725, 2844796, 7702581, 12167852

Reaction 11: ATP4A:ATP4B binds PPIs
ATP4A:ATP4B [plasma membrane] + PPIs [extracellular region] → ATP4AATP4B:PPIs [plasma membrane]
The potassium-transporting ATPase alpha chain 1 (ATP4A) is the catalytic subunit of the ATP4A:ATP4B heteromer and is the enzyme required for the final step in the secretion of gastric acid. Potassium-transporting ATPase inhibitors, commonly referred to as a proton pump inhibitor drugs (PPI) are used in the treatment of gastroesophageal reflux disease (GERD) (Badillo & Francis 2014), peptic ulcer diseases (Malik et al. 2021), dyspepsia (Pinto-Sanchez et al. 2017), and Zollinger–Ellison syndrome (Cho & Kasi 2020). PPIs suppress stomach acid secretion by specific inhibition of ATP4A found at the secretory surface of gastric parietal cells (review - SAchs et al. 2006).
All currently approved PPIs are benzimidazole derivatives; heterocyclic compounds that include both a pyridine and benzimidazole moiety linked by a methylsulfinyl group. The prototypical example is omeprazole. Omeprazole was the first clinical PPI. It is a racemate (can exist as either the (S)- or (R)-enantiomers). Both enantiomers can be converted to achiral products (sulfenic acid and sulfenamide) which react with a cysteine group in ATP4A, thereby inhibiting the ability of the parietal cells to produce gastric acid (Lind et al. 1983). Other PPIs that function in the same way include esomeprazole, lansoprazole, rabeprazole and dexlansoprazole (Strand et al. 2017). Ilaprazole is still under clinical trials in the US but studies show that ilaprazole is at least as potent a PPI as omeprazole when taken in equivalent doses (Wang et al. 2016).
The novel imidazopyridine PPIs, tenatoprazole and tenatoprazole have prolonged half-lives over their benzimidazole relatives which may confer improved acid control overnight (Sach et al. 2006). Tenatoprazole is undergoing clinical evaluation (Hunt et al. 2010, Li et al. 2013).
Where:
  PPIs = any of omeprazole, esomeprazole, pantoprazole, rabeprazole, dexlansoprazole, lansoprazole, ilaprazole, tenatoprazole
  omeprazole = omeprazole [Guide to Pharmacology:4279]
  esomeprazole = esomeprazole [Guide to Pharmacology:5488]
  pantoprazole = pantoprazole [Guide to Pharmacology:7260]
  rabeprazole = rabeprazole [Guide to Pharmacology:7290]
  dexlansoprazole = dexlansoprazole [Guide to Pharmacology:5487]
  lansoprazole = lansoprazole [Guide to Pharmacology:7208]
  ilaprazole = ilaprazole [Guide to Pharmacology:10512]
  tenatoprazole = Tenatoprazole [PubChem Compound:636411]
  ATP4AATP4B:PPIs = complex of ATP4A:ATP4B, PPIs
References, PMID: 30521213, 23205582, 16700898, 30726029, 27067231, 6832622, 27840364, 25133039, 20015104, 28271513

Reaction 12: ATP13A1 transports Mn2+ from cytosol to ER lumen
Mn2+ [cytosol] + H2O [cytosol] + ATP [cytosol] → Mn2+ [endoplasmic reticulum lumen] + ADP [cytosol] + Pi [cytosol]
Enzyme or catalyst: ATP13A1 [endoplasmic reticulum membrane], ABC-type manganese transporter activity (EC 7.2.2.5)
Manganese-transporting ATPase 13A1 (ATP13A1) mediates the transport of manganese (Mn2+) into the endoplasmic reticulum. ATPase activity is required for cellular manganese homeostasis (Cohen et al. 2013).
References, PMID: 24392018

Reaction 13: ATP13A2 transports cations from cytosol to lysosomal lumen
cation [cytosol] + H2O [cytosol] + ATP [cytosol] → cation [lysosomal lumen] + ADP [cytosol] + Pi [cytosol]
Enzyme or catalyst: ATP13A2 [lysosomal lumen], ATPase-coupled monoatomic cation transmembrane transporter activity
The probable cation-transporting ATPase 13A2 (ATP13A2) is thought to play a role in intracellular cation homeostasis and the maintenance of neuronal integrity (Ramonet et al. 2012). Defects in ATP13A2 can cause Kufor-Rakeb syndrome (KRS; MIM:606693), a juvenile-onset Levodopa-responsive parkinsonism (Lai et al. 2012).
References, PMID: 22186024, 23196729

Reaction 14: CUTC binds Cu+
4 Cu1+ + CUTC tetramer → CUTC:4xCu+
Compartment: cytosol
A potential regulator of human copper metabolism has recently been described. Copper homeostasis protein cutC homolog (CutC) is a highly conserved cytosolic copper binding protein (Li et al. 2005, Li et al. 2010). Its function in human copper metabolism remains unclear but in C. elegans, the orthologous cutc1 protein down-regulation increases sensitivity to high levels of copper (Calafato et al. 2008).
Where:
  CUTC tetramer = complex of 4 CUTC
  CUTC:4xCu+ = complex of 4 Cu1+, CUTC tetramer
References, PMID: 19878721, 18723824, 16182249

Reaction 15: Sequestration of Ca2+ to intracellular stores
2 Ca2+ [cytosol] + 2 H+ [endoplasmic reticulum lumen] → 2 H+ [cytosol] + 2 Ca2+ [endoplasmic reticulum lumen]
Enzyme or catalyst: ATP2A1-3 [endoplasmic reticulum membrane], P-type calcium transporter activity (EC 7.2.2.10)
Activators (+): CaMKII-Ca2+/Calmodulin [plasma membrane] | p-S16-PLN pentamer [sarcoplasmic reticulum membrane] | SRI [sarcoplasmic reticulum membrane]
Negative regulators: PLN pentamer [sarcoplasmic reticulum membrane] | SLN [sarcoplasmic reticulum membrane]
Intracellular pools of Ca2+ serve as the source for inositol 1,4,5-trisphosphate (IP3) -induced alterations in cytoplasmic free Ca2+. In most human cells Ca2+ is stored in the lumen of the sarco/endoplastic reticulum by ATPases known as SERCAs (ATP2As). In platelets, ATP2As transport Ca2+ into the platelet dense tubular network. ATP2As are P-type ATPases, similar to the plasma membrane Na+ and Ca+-ATPases. Humans have three genes for SERCA pumps; ATP2A1-3. Studies on ATP2A1 suggest that it binds two Ca2+ ions from the cytoplasm and is subsequently phosphorylated at Asp351 before translocating Ca2+ into the SR lumen. There is a counter transport of two or possibly three protons ensuring partial charge balancing. Sarcolipin (SLN) can reversibly inhibit the activity of ATP2A1 by decreasing the apparent affinity of the ATPase for Ca2+ (Gorski et al. 2013) whereas activated Ca2+/CaM-dependent protein kinase II (CAMK2) and sorcin (SRI) can both stimulate ATP2A1-3 activity (Toyofuku et al. 1994, Matsumoto et al. 2005).
Where:
  ATP2A1-3 = any of ATP2A1, ATP2A2, ATP2A3
  CaMKII-Ca2+/Calmodulin = complex of CALM1:4xCa2+, CAMK2 heteromer
  CALM1:4xCa2+ = complex of 4 Ca2+, CALM1
  CAMK2 heteromer = complex of 8 p-CAMK2A, p-CAMK2B, 4 p-CAMK2D, p-CAMK2G
  p-CAMK2A, p-CAMK2B = any of p-T286-CAMK2A, p-T287-CAMK2B
  p-T286-CAMK2A: with O-phospho-L-threonine at 286
  p-T287-CAMK2B: with O-phospho-L-threonine at 287
  p-CAMK2D, p-CAMK2G = any of p-T287-CAMK2G, p-T287-CAMK2D
  p-T287-CAMK2G: with O-phospho-L-threonine at 287
  p-T287-CAMK2D: with O-phospho-L-threonine at 287
  p-S16-PLN pentamer = complex of 5 p-S16-PLN
  p-S16-PLN: with O-phospho-L-serine at 16
  PLN pentamer = complex of 5 PLN
References, PMID: 2953725, 7929371, 2844796, 7702581, 23362265, 12167852, 15754088
Follows, from another pathway: DMPK phosphorylates PLN (in Ion homeostasis)

Reaction 16: ATP13A4,5 transport divalent ions from extracellular region to cytosol
divalent metal cation [extracellular region] + H2O [cytosol] + ATP [cytosol] → ADP [cytosol] + Pi [cytosol] + divalent metal cation [cytosol]
Enzyme or catalyst: ATP13A4, 5 [plasma membrane], ATPase-coupled monoatomic cation transmembrane transporter activity
Probable cation-transporting ATPases 13A4 and 13A5 (ATP13A4, 5) belong to the P5 subfamily of P-tpre ATPases. This subfamily is the most poorly understood in terms of chracterisation and function. The yeast orthologue YPK9 (aka Yor291w) shows toxicity when deleted from yeast cells, suggesting a role in sequestration of divalent heavy metal ions (Schmidt et al. 2009). The ATP13A4 gene may be disrupted by a 3q25-q29 inversion of the long arm of chromosome 3, which may result in a specific language impairment (SLI) (Kwasnicka-Crawford et al. 2005).
Where:
  ATP13A4, 5 = any of ATP13A4, ATP13A5
References, PMID: 19345671, 15925480

Reaction 17: ATP7A transports cytosolic Cu1+ to extracellular region
H2O [cytosol] + Cu1+ [cytosol] + ATP [cytosol] → ADP [cytosol] + Cu1+ [extracellular region] + Pi [cytosol] + H+ [cytosol]
Enzyme or catalyst: ATP7A:PDZD11 [plasma membrane], P-type monovalent copper transporter activity (EC 7.2.2.8)
The human gene ATP7A (MNK) encodes the copper-transporting ATPase 1 (ATP7A, ATPase1, Menkes protein) which is expressed in most tissues except the liver (Vulpe et al, 1993; Chelly et al, 1993). Normally, ATP7A resides on the trans-Golgi membrane (Dierick et al, 1997). When cells are exposed to excessive copper levels, it is rapidly relocalized to the plasma membrane where it functions in copper efflux (Petris and Mercer, 1999). Defects in ATP7A are the cause of Menkes disease (MNKD), an X-linked recessive disorder of copper metabolism characterized by generalized copper deficiency (Ambrosini and Mercer, 1999).
Where:
  ATP7A:PDZD11 = complex of ATP7A, PDZD11
References, PMID: 10401004, 8490646, 9147644, 8490659, 10484781

Participating genes (55): ATP10A, ATP10B, ATP10D, ATP11A, ATP11B, ATP11C, ATP12A, ATP13A1, ATP13A2, ATP13A4, ATP13A5, ATP1A1, ATP1A2, ATP1A3, ATP1A4, ATP1B1, ATP1B2, ATP1B3, ATP2A1, ATP2A2, ATP2A3, ATP2B1, ATP2B2, ATP2B3, ATP2B4, ATP2C1, ATP2C2, ATP4A, ATP4B, ATP7A, ATP7B, ATP8A1, ATP8A2, ATP8B1, ATP8B2, ATP8B3, ATP8B4, ATP9A, ATP9B, CALM1, CAMK2A, CAMK2B, CAMK2D, CAMK2G, CUTC, FXYD1, FXYD2, FXYD3, FXYD4, FXYD6, FXYD7, PDZD11, PLN, SLN, SRI